A lipid-related gene of Homo sapiens (LIPID MAPS Proteome Database).

EC Number: 2.3.1.9
Summary: The product of this gene is an enzyme involved in lipid metabolism, and it encodes cytosolic acetoacetyl-CoA thiolase. This gene shows complementary overlapping with the 3-prime region of the TCP1 gene in both mouse and human. These genes are encoded on opposite strands of DNA, as well as in opposite transcriptional orientation. [provided by RefSeq, Jul 2008]
Catalytic Activity: 2 acetyl-CoA = CoA + acetoacetyl-CoA.
Similarity: Belongs to the thiolase family.
Subcellular Location: Cytoplasm.
Subunit: Homotetramer.
KEGG pathways: Carbon metabolism; Fat digestion and absorption; Terpenoid backbone biosynthesis
GO function: acetyl-CoA C-acetyltransferase activity (IDA)
GO process: lipid metabolic process (IC)
GO component: cytoplasm (IDA); extracellular vesicular exosome (IDA); nucleolus (IDA); nucleus (IDA)
Domains: Thiolase; Thiolase, C-terminal; Thiolase, N-terminal; Thiolase, active site; Thiolase, conserved site; Thiolase-like; Thiolase-like, subgroup

Name of this entry: ACAT2, acetyl-CoA acetyltransferase 2 (Homo sapiens).